EC 1.8.5.1: glutathione dehydrogenase (ascorbate) (BRENDA) (part 5 of 7)
Reaction: 2 glutathione +

Protein in Solanum tuberosum: studied in [Dipierro 1991, Qin 2010]; M1BA41 [Ding 2020]
Reaction and mechanism in Solanum tuberosum: 2 glutathione + dehydroascorbate = glutathione disulfide + ascorbate (the reaction of DHAR proceeds by a bi-uni-uni-uniping-pong enzymatic mechanism. In step 1, the DHA molecule is bound to the catalytic cysteine residue of the reduced form of DHAR (DHAR-S-) and is reduced to ascorbate. This reduction involves nucleophilic attack by the catalytic cysteine residue and the formation of cysteine sulfenic acid (sulfenylated DHAR, DHAR-SOH). In step 2, the reactive sulfenic acid at the catalytic cysteine residue reacts with GSH bound at the G-site and generates the mixed disulfide (DHAR-S-SG). Subsequently, the second GSH molecule binds to the H-site and may be de-protonated to GS-. Then, the GSH bound with the catalytic cysteine residue is removed by the nucleophilic attack of GS- at the H-site. As a result, a catalytic cysteine residue is reduced and one molecule of glutathione disulfide (GSSG) is released (step 3). Unlike most other GSTs, DHARs have an active-site cysteine in place of serine, and rather than stabilizing the thiolate anion of GSH (GS-), this change confers the capacity for reversible disulfide bond formation with GSH as part of the catalytic mechanism) [Ding 2020]
Natural substrates and products in Solanum tuberosum: 2 glutathione + dehydroascorbate -> glutathione disulfide + ascorbate [Ding 2020]
Substrates and products in Solanum tuberosum: GSH + dehydroascorbate -> GSSG + ascorbate [Dipierro 1991]; while the reduction of dehydroascorbate (DHA) to ascorbate can occur chemically at significant rates, DHAR is able to accelerate the reaction, in both cases reduced glutathione (GSH) is used as the reductant [Ding 2020]
Inhibitors (-) in Solanum tuberosum: HgCl2 [Dipierro 1991]; Mersalyl [Dipierro 1991]; p-chloromercuriphenylsulfonate [Dipierro 1991]
KM in Solanum tuberosum: 0.39 mM for dehydroascorbate [Dipierro 1991]; 4.35 mM for GSH [Dipierro 1991]; 0.39 mM for dehydroascorbate (pH and temperature not specified in the publication, cytosolic isozyme) [Ding 2020]; 4.35 mM for glutathione (pH and temperature not specified in the publication, cytosolic isozyme) [Ding 2020]
Function in Solanum tuberosum: evolution (DHA reductase (DHAR) belongs to the glutathione S-transferase (GST) superfamily. Unlike most other GSTs, DHARs have an active-site cysteine in place of serine, and rather than stabilizing the thiolate anion of GSH (GS-), this change confers the capacity for reversible disulfide bond formation with GSH as part of the catalytic mechanism) [Ding 2020]; malfunction (site-directed mutagenesis of the catalytic cysteine abolishes DHAR activity) [Ding 2020]; metabolism (the ascorbate-glutathione pathway is recognized to be a key player in H2O2 metabolism, in which reduced glutathione (GSH) regenerates ascorbate by reducing dehydroascorbate (DHA), either chemically or via DHA reductase (DHAR). Importance of DHAR in coupling the ascorbate and glutathione pools with H2O2 metabolism, together with its functions in plant defense, growth, and development. The ascorbate-glutathione (or Foyer-Halliwell-Asada) pathway plays a central role in H2O2 detoxification in plants and operates in the cytosol, chloroplasts, mitochondria and peroxisomes. Although GSH oxidation is potentially mediated by some glutathione-transferases (GSTs) and peroxiredoxins (PRXs), DHAR is identified as being a key player in ensuring GSH oxidation during oxidative stress) [Ding 2020]; physiological function (pivotal function of dehydroascorbate reductase in glutathione homeostasis in plants. DHAR is important in maintaining the ascorbate pool and its redox state. Although some GSTs and peroxiredoxins may contribute to GSH oxidation, analysis of Arabidopsis dhar mutants has identified the key role of DHAR in coupling H2O2 to GSH oxidation. The enzyme has important roles in ascorbate regeneration and in responses to environmental stress. The enzyme is important in coupling the ascorbate and glutathione pools with H2O2 metabolism) [Ding 2020]
Localisation in Solanum tuberosum: cytosol [Dipierro 1991, Ding 2020]; chloroplast (plastidic isozyme) [Qin 2010]; cytosol (cytosolic isozyme) [Qin 2010]; isozymes can occur in chloroplast, mitochondrion, cytosol, and peroxisome. DHA generated in cellular compartments lacking DHAR may be transported to the cytosol for re-reduction through plasma membrane carriers [Ding 2020]
Source tissue in Solanum tuberosum: tuber [Dipierro 1991]; leaf [Qin 2010]
Variants in Solanum tuberosum: construction of overexpressing potato plants overexpressing both the cytosolic and the plastidic isozyme. the trangenic plants overexpressing the cytosolic isozyme show highly increased DHAR activities and ascorbate contents in leaves and tubers, while the plants overexpressing the plastidic isozyme show highly increased DHAR activities and ascorbate contents only in leaves, not in tubers [Qin 2010]; site-directed mutagenesis of the catalytic cysteine abolishes DHAR activity [Ding 2020]
Subunits in Solanum tuberosum: monomer (1 * 23000, SDS-PAGE) [Dipierro 1991]; the enzyme consists of two domains. The N-terminal domain contains residues responsible for GSH binding (the G-site), which is structurally similar to, and has evolved from, the thioredoxin fold, whilst the C-terminal alpha-helical domain provides the majority of the binding site for the hydrophobic substrate (the H-site) [Ding 2020]
Molecular weight in Solanum tuberosum: 23000 Da (gel filtration) [Dipierro 1991]
pH optimum in Solanum tuberosum: 8 (at 25°C) [Dipierro 1991]
Thermal stability in Solanum tuberosum: 50 °C (7 min, stable up to) [Dipierro 1991]
Storage in Solanum tuberosum: 4°C, in presence of 2-mercaptoethanol, stable for several days [Dipierro 1991]
Cloning in Solanum tuberosum: overexpression of cytosolic and plastidic isozymes in transgenic potato plants [Qin 2010]; recombinant overexpression of DHAR isozymes in potato plants does not result in different phenotypes. Recombinant expression of the isozymes in Solanum lycopersicum results in no increase in ascorbate content in fruit expressing a chloroplast-localized DHAR, but increased paraquat and salt tolerance [Ding 2020]
Names used in Solanum tuberosum: dehydroascorbate reductase [Qin 2010, Ding 2020]; DHAR [Qin 2010, Ding 2020]; DHA reductase [Ding 2020]

Protein in Pleurotus ostreatus: studied in [Kim 1998]
Substrates and products in Pleurotus ostreatus: GSH + dehydroascorbate -> GSSG + ascorbate (specific for glutathione as hydrogen donor) [Kim 1998]
Cofactors in Pleurotus ostreatus: flavin (enzyme shows an unusual flavin peak, enzyme might form a flavin adduct) [Kim 1998]
Inhibitors (-) in Pleurotus ostreatus: Ca2+ (5 mM, 34% loss of activity) [Kim 1998]; Cd2+ (5 mM CdCl2, complete loss of activity) [Kim 1998]; Cu2+ (0.1 mM CuSO4, 43% loss of activity) [Kim 1998]; Fe2+ (0.1 mM FeSO4, 34% loss of activity) [Kim 1998]; HgCl2 (5 mM HgCl2, 94% loss of activity) [Kim 1998]; imidazole (1 mM, 14% loss of activity) [Kim 1998]; iodoacetic acid (1 mM, 26% loss of activity) [Kim 1998]; Mn2+ (5 mM MnSO4, 82% loss of activity) [Kim 1998]; NEM (1 mM, 23% loss of activity) [Kim 1998]; PCMB (1 mM, 32% loss of activity) [Kim 1998]; Sodium azide (1 mM, 32% loss of activity) [Kim 1998]; Zn2+ (5 mM ZnSO4, 50% loss of activity) [Kim 1998]
KM in Pleurotus ostreatus: 0.7 mM for GSH [Kim 1998]; 2.5 mM for dehydroascorbate [Kim 1998]
Specific activity in Pleurotus ostreatus: 9.3 µmol/min/mg [Kim 1998]
Localisation in Pleurotus ostreatus: cytosol [Kim 1998]
Source tissue in Pleurotus ostreatus: mycelium [Kim 1998]
Subunits in Pleurotus ostreatus: monomer (1 * 86000, SDS-PAGE) [Kim 1998]
Molecular weight in Pleurotus ostreatus: 86000 Da (gel filtration) [Kim 1998]
pH optimum in Pleurotus ostreatus: 7.5 [Kim 1998]
pH range in Pleurotus ostreatus: 6.5-8.5 (pH 6.5: about 25% of maximal activity, pH 8.5: about 60% of maximal activity) [Kim 1998]
Temperature optimum in Pleurotus ostreatus: 38-45 °C [Kim 1998]
pH stability in Pleurotus ostreatus: 6.5 (highest stability at, unstable under acidic and highly alkaline conditions) [Kim 1998]
Thermal stability in Pleurotus ostreatus: 50 °C (pH 6.2, 1 h, stable below) [Kim 1998]; 65 °C (complete loss of activity above) [Kim 1998]

Protein in Triticum aestivum: studied in [Redman 1974, Kahnt 1975, Walther 1987, Boeck 1976, Osipova 2011]; DHAR (Q84UH6) (hexaploid wheat) [Zhou 2005]
Substrates and products in Triticum aestivum: GSH + dehydroascorbate -> GSSG + ascorbate [Redman 1974, Kahnt 1975]; GSH + 1,2,3-trioxocyclopentane -> GSSG + ? [Walther 1987]; GSH + dehydroascorbate -> GSSG + ascorbate (specific for glutathione as hydrogen donor) [Walther 1987]; GSH + dehydroascorbate -> GSSG + ascorbate (L-threo-dehydroascorbate is the best and D-threo-dehydroascorbate is the worst substrate of the four dehydroascorbate stereoisomers) [Walther 1987]; L-Cys-L-Gly is not active as hydrogen donor [Walther 1987]; GSH + dehydroascorbate -> GSSG + ascorbate (L-threo-diastereomer is reduced faster than the L-erythro-dehydroascorbate and D-erythro-dehydroascorbate) [Boeck 1976]; glutathione + dehydroascorbate -> GSSG + ascorbate [Zhou 2005]
Activators (+) in Triticum aestivum: DHAR activity increases after infection with Fusarium graminearum [Zhou 2005]
Inhibitors (-) in Triticum aestivum: iodoacetic acid [Boeck 1976]; NEM [Boeck 1976]
KM in Triticum aestivum: 0.58 mM for dehydroascorbate [Boeck 1976]
Specific activity in Triticum aestivum: 508 µmol/min/mg [Boeck 1976]
Source tissue in Triticum aestivum: caryopsis (germinating) [Redman 1974]; caryopsis [Kahnt 1975]; seed [Walther 1987, Boeck 1976]; spike [Zhou 2005]; leaf [Osipova 2011]
Subunits in Triticum aestivum: x * 24200, SDS-PAGE [Boeck 1976]
Molecular weight in Triticum aestivum: 24200 Da (x * 24200, SDS-PAGE) [Boeck 1976]
pH optimum in Triticum aestivum: 7 (pH 7.0 and higher) [Boeck 1976]
Application in Triticum aestivum: agriculture (study on single chromosome substitution lines of cv. Chinese Spring carrying separate chromosomes from the donor Synthetic 6x, an artificial hexaploid combining the genomes of the two wild species, Triticum dicoccoides, AABB, and Aegilops tauschii, DD. The lines carrying a synthetic hexaploid homologous pair of chromosomes 1B, 1D, 2D, 3D or 4D all express a low constitutive level of dehydroascorbate reductase and the lines carrying chromosomes 3B, 1D, 2D and 3D a low constitutive level of catalyse. All are able to increase this level by fourfold for dehydroascorbate reductase and by 1.5-fold for catalyase in response to stress caused by water deficit. When challenged by drought stress, these lines tend to be the most effective in retaining the water status of the leaves and preventing the grain yield components from being compromised) [Osipova 2011]
Names used in Triticum aestivum: dehydroascorbate reductase [Zhou 2005]; DHAR [Zhou 2005]

Protein in Liriodendron chinense: A0A6C0W973 [Ding 2020]
Reaction and mechanism in Liriodendron chinense: 2 glutathione + dehydroascorbate = glutathione disulfide + ascorbate (the reaction of DHAR proceeds by a bi-uni-uni-uniping-pong enzymatic mechanism. In step 1, the DHA molecule is bound to the catalytic cysteine residue of the reduced form of DHAR (DHAR-S-) and is reduced to ascorbate. This reduction involves nucleophilic attack by the catalytic cysteine residue and the formation of cysteine sulfenic acid (sulfenylated DHAR, DHAR-SOH). In step 2, the reactive sulfenic acid at the catalytic cysteine residue reacts with GSH bound at the G-site and generates the mixed disulfide (DHAR-S-SG). Subsequently, the second GSH molecule binds to the H-site and may be de-protonated to GS-. Then, the GSH bound with the catalytic cysteine residue is removed by the nucleophilic attack of GS- at the H-site. As a result, a catalytic cysteine residue is reduced and one molecule of glutathione disulfide (GSSG) is released (step 3). Unlike most other GSTs, DHARs have an active-site cysteine in place of serine, and rather than stabilizing the thiolate anion of GSH (GS-), this change confers the capacity for reversible disulfide bond formation with GSH as part of the catalytic mechanism) [Ding 2020]
Natural substrates and products in Liriodendron chinense: 2 glutathione + dehydroascorbate -> glutathione disulfide + ascorbate [Ding 2020]
Substrates and products in Liriodendron chinense: while the reduction of dehydroascorbate (DHA) to ascorbate can occur chemically at significant rates, DHAR is able to accelerate the reaction, in both cases reduced glutathione (GSH) is used as the reductant [Ding 2020]
KM in Liriodendron chinense: 0.81 mM for dehydroascorbate (pH and temperature not specified in the publication, cytosolic isozyme) [Ding 2020]; 1.41 mM for glutathione (pH and temperature not specified in the publication, cytosolic isozyme) [Ding 2020]
kcat in Liriodendron chinense: 0.000001 s-1 for glutathione (pH and temperature not specified in the publication, cytosolic isozyme) [Ding 2020]; 0.000003 s-1 for dehydroascorbate (pH and temperature not specified in the publication, cytosolic isozyme) [Ding 2020]
kcat/KM in Liriodendron chinense: 0.00000071 mM-1 s-1 for glutathione (pH and temperature not specified in the publication, cytosolic isozyme) [Ding 2020]; 0.0000037 mM-1 s-1 for dehydroascorbate (pH and temperature not specified in the publication, cytosolic isozyme) [Ding 2020]
Function in Liriodendron chinense: evolution (DHA reductase (DHAR) belongs to the glutathione S-transferase (GST) superfamily. Unlike most other GSTs, DHARs have an active-site cysteine in place of serine, and rather than stabilizing the thiolate anion of GSH (GS-), this change confers the capacity for reversible disulfide bond formation with GSH as part of the catalytic mechanism) [Ding 2020]; malfunction (site-directed mutagenesis of the catalytic cysteine abolishes DHAR activity) [Ding 2020]; metabolism (the ascorbate-glutathione pathway is recognized to be a key player in H2O2 metabolism, in which reduced glutathione (GSH) regenerates ascorbate by reducing dehydroascorbate (DHA), either chemically or via DHA reductase (DHAR). Importance of DHAR in coupling the ascorbate and glutathione pools with H2O2 metabolism, together with its functions in plant defense, growth, and development. The ascorbate-glutathione (or Foyer-Halliwell-Asada) pathway plays a central role in H2O2 detoxification in plants and operates in the cytosol, chloroplasts, mitochondria and peroxisomes. Although GSH oxidation is potentially mediated by some glutathione-transferases (GSTs) and peroxiredoxins (PRXs), DHAR is identified as being a key player in ensuring GSH oxidation during oxidative stress) [Ding 2020]; physiological function (pivotal function of dehydroascorbate reductase in glutathione homeostasis in plants. DHAR is important in maintaining the ascorbate pool and its redox state. Although some GSTs and peroxiredoxins may contribute to GSH oxidation, analysis of Arabidopsis dhar mutants has identified the key role of DHAR in coupling H2O2 to GSH oxidation. The enzyme has important roles in ascorbate regeneration and in responses to environmental stress. The enzyme is important in coupling the ascorbate and glutathione pools with H2O2 metabolism) [Ding 2020]
Localisation in Liriodendron chinense: cytosol [Ding 2020]; isozymes can occur in chloroplast, mitochondrion, cytosol, and peroxisome. DHA generated in cellular compartments lacking DHAR may be transported to the cytosol for re-reduction through plasma membrane carriers [Ding 2020]
Variants in Liriodendron chinense: site-directed mutagenesis of the catalytic cysteine abolishes DHAR activity [Ding 2020]
Subunits in Liriodendron chinense: the enzyme consists of two domains. The N-terminal domain contains residues responsible for GSH binding (the G-site), which is structurally similar to, and has evolved from, the thioredoxin fold, whilst the C-terminal alpha-helical domain provides the majority of the binding site for the hydrophobic substrate (the H-site) [Ding 2020]
Cloning in Liriodendron chinense: isozyme DHAR1, recombinant expression in Arabidopsis thaliana leaves resulting in increased salt and drought tolerance [Ding 2020]
Names used in Liriodendron chinense: dehydroascorbate reductase [Ding 2020]; DHA reductase [Ding 2020]; DHAR [Ding 2020]; DHAR1 [Ding 2020]; LcDHAR [Ding 2020]

Protein in Sesamum indicum: studied in [Chun 2006, Han 2016]; A0S5Z5 [Chun 2007]
Natural substrates and products in Sesamum indicum: glutathione + dehydroascorbate -> glutathione disulfide + ascorbate [Han 2016]
Substrates and products in Sesamum indicum: glutathione + dehydroascorbate -> GSSG + ascorbate [Chun 2006]
Specific activity in Sesamum indicum: 153 µmol/min/mg [Chun 2007]
Function in Sesamum indicum: physiological function (the enzyme is important for stress tolerance via induction of antioxidant proteins and can improve stress tolerance in transgenic potato plants) [Han 2016]
Localisation in Sesamum indicum: cytosol [Chun 2006]
Source tissue in Sesamum indicum: hair root [Chun 2006]; leaf [Chun 2006]; root [Chun 2006]; stem [Chun 2006]; hairy root culture (the highest activity of the sesame DHAR is detected in the 4 week cultures of the hairy roots, after which its activity is rapidly decreased to approximately 80%) [Chun 2007]
pH optimum in Sesamum indicum: 6 [Chun 2007]
pH range in Sesamum indicum: 5-7 (pH 5.0: about 25% of maximal activity, pH 7.0: about 65% of maximal activity) [Chun 2007]
Temperature optimum in Sesamum indicum: 30-60 °C [Chun 2007]
Temperature range in Sesamum indicum: 20-70 °C (20°C: about 60% of maximal activity, 70°C: about 35% of maximal activity) [Chun 2007]
Cloning in Sesamum indicum: a fusion DHAR expressed in an Escherichia coli [Chun 2007]; expressed in Solanum tuberosum [Han 2016]
Purification in Sesamum indicum: recombinant enzyme [Chun 2007]
Names used in Sesamum indicum: dehydroascorbate reductase [Chun 2006, Chun 2007]; DHAR [Chun 2006, Chun 2007, Han 2016]; glutathione dehydroascorbate reductase [Han 2016]

Protein in Picea abies: studied in [Zhang 2015]
Natural substrates and products in Picea abies: glutathione + dehydroascorbate -> glutathione disulfide + ascorbate [Zhang 2015]
KM in Picea abies: 0.113 mM for dehydroascorbate (isoform DHAR1, at pH 6.5 and 25°C) [Zhang 2015]; 0.118 mM for dehydroascorbate (isoform DHAR2, at pH 6.5 and 25°C) [Zhang 2015]; 1.344 mM for glutathione (isoform DHAR2, at pH 6.5 and 25°C) [Zhang 2015]; 2.705 mM for glutathione (isoform DHAR1, at pH 6.5 and 25°C) [Zhang 2015]
Specific activity in Picea abies: 0.18 µmol/min/mg (isoform DHAR2, at pH 6.5 and 25°C) [Zhang 2015]; 1.16 µmol/min/mg (isoform DHAR1, at pH 6.5 and 25°C) [Zhang 2015]
Localisation in Picea abies: chloroplast [Zhang 2015]; cytoplasm [Zhang 2015]
Source tissue in Picea abies: leaf [Zhang 2015]; root [Zhang 2015]; stem [Zhang 2015]
pH optimum in Picea abies: 8 [Zhang 2015]
pH range in Picea abies: 5.5-10 (the enzyme almost completely loses its activity below pH 5.5 or above pH 10.0) [Zhang 2015]
Temperature range in Picea abies: 25-50 °C (the enzyme retains more than 45% of its maximum enzymatic activity between 25 and 50°C) [Zhang 2015]
Cloning in Picea abies: expressed in Escherichia coli BL21(DE3) cells [Zhang 2015]
Purification in Picea abies: Ni Sepharose column chromatography [Zhang 2015]
Names used in Picea abies: dehydroascorbate reductase [Zhang 2015]; DHAR1 (isoform) [Zhang 2015]; DHAR2 (isoform) [Zhang 2015]

Protein in Selaginella moellendorffii: studied in [Zhang 2015]
Natural substrates and products in Selaginella moellendorffii: glutathione + dehydroascorbate -> glutathione disulfide + ascorbate [Zhang 2015]
KM in Selaginella moellendorffii: 0.115 mM for dehydroascorbate (isoform DHAR1, at pH 6.5 and 25°C) [Zhang 2015]; 0.248 mM for dehydroascorbate (isoform DHAR2, at pH 6.5 and 25°C) [Zhang 2015]; 1.466 mM for glutathione (isoform DHAR1, at pH 6.5 and 25°C) [Zhang 2015]; 2.255 mM for glutathione (isoform DHAR2, at pH 6.5 and 25°C) [Zhang 2015]
Specific activity in Selaginella moellendorffii: 0.22 µmol/min/mg (isoform DHAR2, at pH 6.5 and 25°C) [Zhang 2015]; 26.15 µmol/min/mg (isoform DHAR1, at pH 6.5 and 25°C) [Zhang 2015]
Localisation in Selaginella moellendorffii: chloroplast [Zhang 2015]; cytoplasm [Zhang 2015]
Source tissue in Selaginella moellendorffii: leaf [Zhang 2015]; root [Zhang 2015]; stem [Zhang 2015]
pH optimum in Selaginella moellendorffii: 8 [Zhang 2015]
pH range in Selaginella moellendorffii: 5.5-10 (the enzyme almost completely loses its activity below pH 5.5 or above pH 10.0) [Zhang 2015]
Temperature range in Selaginella moellendorffii: 25-50 °C (the enzyme retains more than 45% of its maximum enzymatic activity between 25 and 50°C) [Zhang 2015]
Cloning in Selaginella moellendorffii: expressed in Escherichia coli BL21(DE3) cells [Zhang 2015]
Purification in Selaginella moellendorffii: Ni Sepharose column chromatography [Zhang 2015]
Names used in Selaginella moellendorffii: dehydroascorbate reductase [Zhang 2015]; DHAR1 (isoform) [Zhang 2015]; DHAR2 (isoform) [Zhang 2015]

Protein in Hordeum vulgare: studied in [Ananieva 2004, Ding 2020]
Reaction and mechanism in Hordeum vulgare: 2 glutathione + dehydroascorbate = glutathione disulfide + ascorbate (the reaction of DHAR proceeds by a bi-uni-uni-uniping-pong enzymatic mechanism. In step 1, the DHA molecule is bound to the catalytic cysteine residue of the reduced form of DHAR (DHAR-S-) and is reduced to ascorbate. This reduction involves nucleophilic attack by the catalytic cysteine residue and the formation of cysteine sulfenic acid (sulfenylated DHAR, DHAR-SOH). In step 2, the reactive sulfenic acid at the catalytic cysteine residue reacts with GSH bound at the G-site and generates the mixed disulfide (DHAR-S-SG). Subsequently, the second GSH molecule binds to the H-site and may be de-protonated to GS-. Then, the GSH bound with the catalytic cysteine residue is removed by the nucleophilic attack of GS- at the H-site. As a result, a catalytic cysteine residue is reduced and one molecule of glutathione disulfide (GSSG) is released (step 3). Unlike most other GSTs, DHARs have an active-site cysteine in place of serine, and rather than stabilizing the thiolate anion of GSH (GS-), this change confers the capacity for reversible disulfide bond formation with GSH as part of the catalytic mechanism) [Ding 2020]
Natural substrates and products in Hordeum vulgare: 2 glutathione + dehydroascorbate -> glutathione disulfide + ascorbate [Ding 2020]
Substrates and products in Hordeum vulgare: while the reduction of dehydroascorbate (DHA) to ascorbate can occur chemically at significant rates, DHAR is able to accelerate the reaction, in both cases reduced glutathione (GSH) is used as the reductant [Ding 2020]
Inhibitors (-) in Hordeum vulgare: paraquat has no effect [Ananieva 2004]
Function in Hordeum vulgare: evolution (DHA reductase (DHAR) belongs to the glutathione S-transferase (GST) superfamily. Unlike most other GSTs, DHARs have an active-site cysteine in place of serine, and rather than stabilizing the thiolate anion of GSH (GS-), this change confers the capacity for reversible disulfide bond formation with GSH as part of the catalytic mechanism) [Ding 2020]; malfunction (site-directed mutagenesis of the catalytic cysteine abolishes DHAR activity) [Ding 2020]; metabolism (the ascorbate-glutathione pathway is recognized to be a key player in H2O2 metabolism, in which reduced glutathione (GSH) regenerates ascorbate by reducing dehydroascorbate (DHA), either chemically or via DHA reductase (DHAR). Importance of DHAR in coupling the ascorbate and glutathione pools with H2O2 metabolism, together with its functions in plant defense, growth, and development. The ascorbate-glutathione (or Foyer-Halliwell-Asada) pathway plays a central role in H2O2 detoxification in plants and operates in the cytosol, chloroplasts, mitochondria and peroxisomes. Although GSH oxidation is potentially mediated by some glutathione-transferases (GSTs) and peroxiredoxins (PRXs), DHAR is identified as being a key player in ensuring GSH oxidation during oxidative stress) [Ding 2020]; physiological function (pivotal function of dehydroascorbate reductase in glutathione homeostasis in plants. DHAR is important in maintaining the ascorbate pool and its redox state. Although some GSTs and peroxiredoxins may contribute to GSH oxidation, analysis of Arabidopsis dhar mutants has identified the key role of DHAR in coupling H2O2 to GSH oxidation. The enzyme has important roles in ascorbate regeneration and in responses to environmental stress. The enzyme is important in coupling the ascorbate and glutathione pools with H2O2 metabolism) [Ding 2020]
Localisation in Hordeum vulgare: apoplast [Ding 2020]; cytosol [Ding 2020]; DHA generated in cellular compartments lacking DHAR may be transported to the cytosol for re-reduction through plasma membrane carriers [Ding 2020]
Source tissue in Hordeum vulgare: seedling [Ananieva 2004]; leaf [Ding 2020]
Variants in Hordeum vulgare: site-directed mutagenesis of the catalytic cysteine abolishes DHAR activity [Ding 2020]
Subunits in Hordeum vulgare: the enzyme consists of two domains. The N-terminal domain contains residues responsible for GSH binding (the G-site), which is structurally similar to, and has evolved from, the thioredoxin fold, whilst the C-terminal alpha-helical domain provides the majority of the binding site for the hydrophobic substrate (the H-site) [Ding 2020]
Names used in Hordeum vulgare: dehydroascorbate reductase [Ananieva 2004, Ding 2020]; DHAR [Ananieva 2004, Ding 2020]; DHA reductase [Ding 2020]

Protein in Euglena gracilis: studied in [Shigeoka 1987]
Substrates and products in Euglena gracilis: GSH + dehydroascorbate -> GSSG + ascorbate [Shigeoka 1987]
Activators (+) in Euglena gracilis: 2-mercaptoethanol (1 mM, stimulates about 2.1fold) [Shigeoka 1987]; dithiothreitol (1 mM, stimulates about 2.7fold) [Shigeoka 1987]
Inhibitors (-) in Euglena gracilis: Co2+ [Shigeoka 1987]; Fe3+ (1 mM, complete inhibition) [Shigeoka 1987]; NEM (0.5 mM, reversed by thiol reagents) [Shigeoka 1987]; PCMB (0.05 mM, reversed by thiol reagents) [Shigeoka 1987]; Zn2+ (1 mM, complete inhibition) [Shigeoka 1987]
KM in Euglena gracilis: 0.26 mM for dehydroascorbate [Shigeoka 1987]; 0.85 mM for glutathione [Shigeoka 1987]
Specific activity in Euglena gracilis: 7.68 µmol/min/mg [Shigeoka 1987]
Localisation in Euglena gracilis: cytosol [Shigeoka 1987]
Molecular weight in Euglena gracilis: 28000 Da (gel filtration) [Shigeoka 1987]
pH optimum in Euglena gracilis: 7 [Shigeoka 1987]
Temperature optimum in Euglena gracilis: 38 °C [Shigeoka 1987]
Thermal stability in Euglena gracilis: 42 °C (pH 7.0-8.0, stable up to) [Shigeoka 1987]
Purification in Euglena gracilis: partial [Shigeoka 1987]

Protein in Acer saccharinum: studied in [Ding 2020]
Reaction and mechanism in Acer saccharinum: 2 glutathione + dehydroascorbate = glutathione disulfide + ascorbate (the reaction of DHAR proceeds by a bi-uni-uni-uniping-pong enzymatic mechanism. In step 1, the DHA molecule is bound to the catalytic cysteine residue of the reduced form of DHAR (DHAR-S-) and is reduced to ascorbate. This reduction involves nucleophilic attack by the catalytic cysteine residue and the formation of cysteine sulfenic acid (sulfenylated DHAR, DHAR-SOH). In step 2, the reactive sulfenic acid at the catalytic cysteine residue reacts with GSH bound at the G-site and generates the mixed disulfide (DHAR-S-SG). Subsequently, the second GSH molecule binds to the H-site and may be de-protonated to GS-. Then, the GSH bound with the catalytic cysteine residue is removed by the nucleophilic attack of GS- at the H-site. As a result, a catalytic cysteine residue is reduced and one molecule of glutathione disulfide (GSSG) is released (step 3). Unlike most other GSTs, DHARs have an active-site cysteine in place of serine, and rather than stabilizing the thiolate anion of GSH (GS-), this change confers the capacity for reversible disulfide bond formation with GSH as part of the catalytic mechanism) [Ding 2020]
Natural substrates and products in Acer saccharinum: 2 glutathione + dehydroascorbate -> glutathione disulfide + ascorbate [Ding 2020]
Substrates and products in Acer saccharinum: while the reduction of dehydroascorbate (DHA) to ascorbate can occur chemically at significant rates, DHAR is able to accelerate the reaction, in both cases reduced glutathione (GSH) is used as the reductant [Ding 2020]
Function in Acer saccharinum: evolution (DHA reductase (DHAR) belongs to the glutathione S-transferase (GST) superfamily. Unlike most other GSTs, DHARs have an active-site cysteine in place of serine, and rather than stabilizing the thiolate anion of GSH (GS-), this change confers the capacity for reversible disulfide bond formation with GSH as part of the catalytic mechanism) [Ding 2020]; malfunction (site-directed mutagenesis of the catalytic cysteine abolishes DHAR activity) [Ding 2020]; metabolism (the ascorbate-glutathione pathway is recognized to be a key player in H2O2 metabolism, in which reduced glutathione (GSH) regenerates ascorbate by reducing dehydroascorbate (DHA), either chemically or via DHA reductase (DHAR). Importance of DHAR in coupling the ascorbate and glutathione pools with H2O2 metabolism, together with its functions in plant defense, growth, and development. The ascorbate-glutathione (or Foyer-Halliwell-Asada) pathway plays a central role in H2O2 detoxification in plants and operates in the cytosol, chloroplasts, mitochondria and peroxisomes. Although GSH oxidation is potentially mediated by some glutathione-transferases (GSTs) and peroxiredoxins (PRXs), DHAR is identified as being a key player in ensuring GSH oxidation during oxidative stress) [Ding 2020]; DHARs have a monomeric state that is unlike most GSTs [Ding 2020]; physiological function (pivotal function of dehydroascorbate reductase in glutathione homeostasis in plants. DHAR is important in maintaining the ascorbate pool and its redox state. Although some GSTs and peroxiredoxins may contribute to GSH oxidation, analysis of Arabidopsis dhar mutants has identified the key role of DHAR in coupling H2O2 to GSH oxidation. The enzyme has important roles in ascorbate regeneration and in responses to environmental stress. The enzyme is important in coupling the ascorbate and glutathione pools with H2O2 metabolism) [Ding 2020]
Expression in Acer saccharinum: up-regulated (treating seeds of silver maple (Acer saccharinum) with 2.5 mM GSH results in slower dehydration and a higher germination capacity compared to control seeds soaked with water, and a strong positive correlation between DHAR activity and germination capacity is detected in the GSH-treated seeds) [Ding 2020]
Localisation in Acer saccharinum: cytosol [Ding 2020]; isozymes can occur in chloroplast, mitochondrion, cytosol, and peroxisome. DHA generated in cellular compartments lacking DHAR may be transported to the cytosol for re-reduction through plasma membrane carriers [Ding 2020]
Source tissue in Acer saccharinum: leaf [Ding 2020]
Variants in Acer saccharinum: site-directed mutagenesis of the catalytic cysteine abolishes DHAR activity [Ding 2020]
Subunits in Acer saccharinum: monomer (DHARs have a monomeric state that is unlike most GSTs. The enzyme consists of two domains. The N-terminal domain contains residues responsible for GSH binding (the G-site), which is structurally similar to, and has evolved from, the thioredoxin fold, whilst the C-terminal alpha-helical domain provides the majority of the binding site for the hydrophobic substrate (the H-site)) [Ding 2020]
Names used in Acer saccharinum: dehydroascorbate reductase [Ding 2020]; DHA reductase [Ding 2020]; DHAR [Ding 2020]

References:
[Redman 1974] Redman, D.G. Dehydroascorbic acid reductase activity in germinating wheat grains (1974), Chem. Ind., 10, 414-415.
[Kahnt 1975] Kahnt, W.D.; Mundy, V.; Grosch, W. Determination of GSH-DH activity (E.C.1.8.5.1) presence of the enzyme in different wheat varieties (1975), Z. Lebensm. Unters. Forsch., 158, 77-82.
[Walther 1987] Walther, C.; Grosch, W. Substrate specificity of the glutathione dehydrogenase (dehydroascorbate reductase) from wheat flour (1987), J. Cereal Sci., 5, 299-305.
[Shigeoka 1987] Shigeoka, S.; Yasumoto, R.; Onishi, T.; Nakano, Y.; Kitaoka, S. Properties of monodehydroascorbate reductase and dehydroascorbate reductase and their participation in the regeneration of ascorbate in Euglena gracilis (1987), J. Gen. Microbiol., 133, 227-232.
[Boeck 1976] Boeck, D.; Grosch, W. Glutathatione-dehydrogenase of wheat flour. Purification and properties (1976), Z. Lebensm. Unters. Forsch., 162, 243-251.
[Dipierro 1991] Dipierro, S.; Borraccino, G. Dehydroascorbate reductase from potato tubers (1991), Phytochemistry, 30, 427-429.
[Kim 1998] Kim, Y.R.; Kang, S.O. Purification and characterization of dehydroascorbate reductase from Pleurotus ostreatus (1998), J. Microbiol., 36, 164-170.
[Ananieva 2004] Ananieva, E.A.; Christov, K.N.; Popova, L.P. Exogenous treatment with salicylic acid leads to increased antioxidant capacity in leaves of barley plants exposed to paraquat (2004), J. Plant Physiol., 161, 319-328.
[Zhou 2005] Zhou, W.; Kolb, F.L.; Riechers, D.E. Identification of proteins induced or upregulated by Fusarium head blight infection in the spikes of hexaploid wheat (Triticum aestivum) (2005), Genome, 48, 770-780.
[Chun 2006] Chun, J.A.; Seo, J.Y.; Han, M.O.; Lee, J.W.; Yi, Y.B.; Park, G.Y.; Lee, S.W.; Bae, S.C.; Cho, K.J.; Chung, C.H. Comparative expression and characterization of dehydroascorbate reductase cDNA from transformed sesame hairy roots using real-time RT-PCR (2006), J. Plant Biol., 49, 507-512.
[Chun 2007] Chun, J.A.; Lee, W.H.; Han, M.O.; Lee, J.W.; Yi, Y.B.; Goo, Y.M.; Lee, S.W.; Bae, S.C.; Cho, K.J.; Chung, C.H. Molecular and biochemical characterizations of dehydroascorbate reductase from sesame (Sesamum indicum L.) hairy root cultures (2007), J. Agric. Food Chem., 55, 6067-6073.
[Qin 2010] Qin, A.; Shi, Q.; Yu, X. Ascorbic acid contents in transgenic potato plants overexpressing two dehydroascorbate reductase genes (2010), Mol. Biol. Rep., 38, 1557-1566.
[Osipova 2011] Osipova, S.; Permyakov, A.; Permyakova, M.; Pshenichnikova, T.; B๖rner, A. Leaf dehydroascorbate reductase and catalase activity is associated with soil drought tolerance in bread wheat (2011), Acta Physiol. Plant., 33, 2169-2177.
[Han 2016] Han, E.; Goo, Y.; Kim, Y.; Lee, S. Proteomic analysis of dehydroascorbate reductase transgenic potato plants (2016), J. Plant Biotechnol., 43, 223-230 .
[Zhang 2015] Zhang, Y.J.; Wang, W.; Yang, H.L.; Li, Y.; Kang, X.Y.; Wang, X.R.; Yang, Z.L. Molecular Properties and functional divergence of the dehydroascorbate reductase gene family in lower and higher plants (2015), PLoS ONE, 10, e0145038 .
[Ding 2020] Ding, H.; Wang, B.; Han, Y.; Li, S. The pivotal function of dehydroascorbate reductase in glutathione homeostasis in plants (2020), J. Exp. Bot., 71, 3405-3416 .